DTTP biosynthesis in Sulfolobus acidocaldarius (strain ATCC 33909 / DSM 639 / JCM 8929 / NBRC 15157 / NCIMB 11770)

Class: Pyrimidine metabolism

Member: Flavin-dependent thymidylate synthase, gene thyX (Saci_2347), UniProt Q4J6F2, EC 2.1.1.148
  dUMP + (6R)-5,10-methylene-5,6,7,8-tetrahydrofolate + NADPH + H(+) = dTMP + (6S)-5,6,7,8-tetrahydrofolate + NADP(+) [RHEA:29043]
  Cofactors: FAD
  Function: Catalyzes the reductive methylation of 2'-deoxyuridine-5'-monophosphate (dUMP) to 2'-deoxythymidine-5'-monophosphate (dTMP) while utilizing 5,10-methylenetetrahydrofolate (mTHF) as the methyl donor, and NADPH and FADH(2) as the reductant.
  Evidence for the pathway: by sequence model
